Pathway figure: Intracellular “tug-of-war” determines T cell fate
Paper: The Role of the PI3K Signaling Pathway in CD4+ T Cell Differentiation and Function. Jonathan M. Han, et al. Front Immunol. 2012;3:245. PMC3417165, Figure 2
Automatic matches of the figure's words to Homo sapiens gene names (unchecked): PIK3CB, AKT2, PIK3CG, PIK3R5, PIK3R4, PIK3CD, PDCD1, PIK3R3, AKT3, PIK3R6, AKT1, PIK3CA, CD28, IL2, TNFRSF4, TH, CTLA4

Caption: Intracellular “tug-of-war” determines T cell fate. Green arrow indicates activation of PI3K signaling; red arrow indicates inhibition of PI3K signaling. The strength of PI3K signaling is influenced by opposing activation and inhibitory signals that are integrated from extracellular stimuli such as co-stimulation, co-inhibition, and cytokines/adipokines. Ultimately, the outcome of this “tug-of-war” determines whether a T cell becomes a Treg to mediate tolerance, or inflammatory Th subsets to mediate immunity.
